f7i (ZFIN:ZDB-GENE-021206-10)
GO-CAM causal activity model. Organism: Danio rerio.

Annotated activities:
- f7i acts causally upstream of or within negative regulation of blood coagulation [direct assay: PMID 12482404]